Organism: Mus musculus
Source: miRTarBase
Content: experimentally tested microRNA to target interactions; genes are those of the organism named

Weak evidence from HITS-CLIP聽, PMID 24038734 (1):
Ang

microRNA: hsa-miR-6514-5p
